Regulon: DVU2894 regulon
Species: Desulfovibrio piger ATCC 29098
Database: RegPrecise 3
Biological process: Motility
Regulator family: Fis
Regulator locus tag: DESPIG_00321
Regulog: DVU2894 - Desulfovibrionales
Regulator type: Transcription factor
Size: 2 genes in 2 operons
Method: comparative genomics reconstruction; positions are relative to the first gene's start codon

Regulated operons:
- DESPIG_02462. Site: CGTCAGTTATCTGACG at -402 (score 5.1). Genes: DESPIG_02462: hypothetical protein.
- DESPIG_00321. Site: TGTCAGTGTATTGACA at -46 (score 5.2). Genes: DESPIG_00321: sigma-54 dependent transcriptional regulator, Fis family.
